SLC18A2 (Homo sapiens): relations recorded in Recon X
The pairs below are inferred automatically from reactions and complexes. Any citations are for those, not for the pair itself.

SLC18A2 catalyses a step that follows the step catalysed by BCKDHB [PMID 12827358, 15383652]; DBH [PMID 12827358, 15383652]; HDC [PMID 12827358, 14466899, 15383652]; MOXD1 [PMID 12827358, 15383652]; PNMT [PMID 12827358, 15383652]; PRDX6 [PMID 9164836, 12827358, 15383652]; SLC6A2 [PMID 12719981, 12827358, 15383652]; SLC6A3 [PMID 8095030, 10889531, 12719981, 12827358, 15383652, 16339215 and 1 more]; TMEM91 [PMID 12827358, 15383652]; TPH1 [PMID 10727395, 12379098, 12827358, 15383652, 15475732, 17203304 and 1 more]; TPH2 [PMID 10727395, 12379098, 12827358, 15383652].
SLC18A2 catalyses a step that precedes the step catalysed by SLC6A2 [PMID 2008212, 10684912, 11875370, 12519779, 12719981, 12827358 and 4 more]; SLC6A3 [PMID 10889531, 12519779, 12719981, 12827358, 15383652, 17478680 and 3 more].
SLC18A2 controls transport of the chemical 5-hydroxy-L-tryptophan [PMID 12827358, 15383652]; adrenaline [PMID 12827358, 15383652]; dopaminium(1+) [PMID 8095030, 8245983, 8643547, 9701566, 10440375, 10449403 and 15 more]; histaminium [PMID 8245983, 8643547, 12827358, 15383652]; noradrenaline [PMID 12827358, 15383652].